Relations of Homo sapiens NDFIP2 in PhosphoSitePlus, through Pathway Commons

NDFIP2 has its phosphorylation controlled by SRC [PMID 20534535].